Organism: Bos taurus
Type: enzyme
General function: Involved in protein binding
Specific function: May be involved in the control of excitability of cortical neurons.

## Associated metabolites
Potassium

Protein: BTB/POZ domain-containing protein KCTD7 (gene KCTD7, UniProt A4IFB4, BMDBP02658)